Relations of Homo sapiens SLC25A3 in Comparative Toxicogenomics Database, through Pathway Commons
This database curates links between chemicals and genes. Its gene-to-gene pairs are inferred by rule, often only because both genes are linked to the same chemical, so the cited papers may not show a direct effect.

SLC25A3 has its state changed by AQP7 [PMID 11972053, 32406909]; AQP9 [PMID 11972053, 19341753, 32406909]; AS3MT [PMID 28537708, 32406909]; CTSL [PMID 23968587, 32406909]; GSTO1 [PMID 16930657, 32406909]; PNP [PMID 12928150, 19248796, 32406909]; SLCO1B1 [PMID 16479312, 32406909].
SLC25A3 is affected by Bisphenol B [PMID 34186270]; CD437 [PMID 12958071]; Cuprizon [PMID 34122009]; Glyphosate [PMID 17984146]; Lactic Acid [PMID 30851411]; N-methyl-4-phenylpyridinium [PMID 24675778]; acrolein [PMID 32699268, 32845096]; alpha-pinene [PMID 32699268]; arsenite(3-) [PMID 32406909]; atrazine [PMID 22378314, 25929836]; benzene [PMID 19162166]; benzo[a]pyrene [PMID 27901495]; biochanin A [PMID 12111696]; bisphenol A [PMID 25181051, 28505145, 31601247, 33221593, 33376534, 33670352 and 2 more]; bisphenol F [PMID 34186270]; cadmium atom [PMID 35301059]; copper(II) oxide [PMID 25470785]; cyclosporin A [PMID 25562108, 27989131]; doxorubicin [PMID 29803840]; haloperidol [PMID 34122009]; ivermectin [PMID 32959892]; menadione [PMID 20044591]; ochratoxin A [PMID 26861962]; ozone [PMID 32699268, 32845096]; ribonucleotide.
SLC25A3 is affected by thapsigargin [PMID 22378314]; valproic acid [PMID 29154799]; volatile organic compound [PMID 32699268].
SLC25A3 is in a complex with G3BP1.